# 6-Aminohexanoate
KEGG compound C02378
Also called: 6-Aminohexanoic acid; Epsilcapramine; 6-Aminocaproic acid

[Properties]
  Formula: C6H13NO2
  Exact mass: 131.0946
  Mol weight: 131.17

[Reactions]
  N-(6-Aminohexanoyl)-6-aminohexanoate + H2O <=> 2 6-Aminohexanoate (R00059, EC 3.5.1.46)
  epsilon-Caprolactam + H2O <=> 6-Aminohexanoate (R05356, EC 3.5.2.-)
  6-Aminohexanoate + 2-Oxoglutarate <=> Adipate semialdehyde + L-Glutamate (R05507, EC 2.6.1.116)
  [N-(6-Aminohexanoyl)]n(n) + H2O <=> [N-(6-Aminohexanoyl)]n(n-1) + 6-Aminohexanoate (R10975, EC 3.5.1.46)

[Pathways]
  Caprolactam degradation (map00930)
  Metabolic pathways (map01100)
  Microbial metabolism in diverse environments (map01120)

[Classification]
  Lipids > FA  Fatty acyls > FA01 Fatty Acids and Conjugates > FA0110 Amino fatty acids

[Comment]
  Same as: D00160

[Cross-references]
  CAS: 60-32-2
  PubChem: 5420
  ChEBI: 16586 32396
  LIPIDMAPS: LMFA01100035
  PDB-CCD: ACA[PDBj]
  J-GLOBAL: J1.398F
